Reaction: D-glutamate:oxygen oxidoreductase (deaminating)
KEGG reaction R00279

[Equation]
D-Glutamate + H2O + Oxygen <=> 2-Oxoglutarate + Ammonia + Hydrogen peroxide

[Compounds]
- H2O (C00001, H2O)
- Oxygen (C00007, O2)
- Ammonia (C00014, NH3)
- 2-Oxoglutarate (C00026, C5H6O5)
- Hydrogen peroxide (C00027, H2O2)
- D-Glutamate (C00217, C5H9NO4)

[Substrate-product pairs]
- 2-Oxoglutarate / D-Glutamate (RC00006)
- Oxygen / Hydrogen peroxide (RC02755)

[Pathways]
- D-Amino acid metabolism (map00470)
- Metabolic pathways (map01100)

[Enzymes]
- D-glutamate(D-aspartate) oxidase (EC 1.4.3.15)
- D-glutamate oxidase (EC 1.4.3.7)

[Cross-references]
- RHEA: 10031
